A drug

Efficacy
* Digestant (enzyme)

Interactions
* Drug interaction

This drug is Diastase (JP18).
KEGG drug D03329

Classification
* Anatomical Therapeutic Chemical (ATC) classification > A ALIMENTARY TRACT AND METABOLISM > A09 DIGESTIVES, INCL. ENZYMES > A09A DIGESTIVES, INCL. ENZYMES > A09AA Enzyme preparations > A09AA01 Diastase
* Therapeutic category of drugs in Japan > 2  Agents affecting individual organs > 23  Digestive organ agents > 233  Stomachics and digestives > 2331  Digestive enzymes
* Risk category of Japanese OTC drugs > Third-class OTC drugs > Inorganic and organic chemicals > Diastase
* Drugs listed in the Japanese Pharmacopoeia > Chemicals

Comment
* Therapeutic category: 2331
* ATC code: A09AA01
* Chemical structure group: DG00109
* Product (DG00109): D03329<JP>

Cross-references
* CAS: 9000-92-4
* PubChem: 17397479
* NIKKAJI: J209.161E
